Peptidoglycan biosynthesis in Burkholderia pseudomallei (strain 1710b)

Class: Cell wall biogenesis

Member: D-alanine--D-alanine ligase, gene ddl (BURPS1710b_3542), UniProt Q3JNE1, EC 6.3.2.4
  2 D-alanine + ATP = D-alanyl-D-alanine + ADP + phosphate + H(+) [RHEA:11224]
  Cofactors: Mg(2+), Mn(2+)
  Location: Cytoplasm
  Evidence for the pathway: by sequence model
Member: Phospho-N-acetylmuramoyl-pentapeptide-transferase, gene mraY (BURPS1710b_3548), UniProt Q3JND5, EC 2.7.8.13
  UDP-N-acetyl-alpha-D-muramoyl-L-alanyl-gamma-D-glutamyl-meso-2,6-diaminopimeloyl-D-alanyl-D-alanine + di-trans,octa-cis-undecaprenyl phosphate = di-trans,octa-cis-undecaprenyl diphospho-N-acetyl-alpha-D-muramoyl-L-alanyl-D-glutamyl-meso-2,6-diaminopimeloyl-D-alanyl-D-alanine + UMP [RHEA:28386]
  Cofactors: Mg(2+)
  Location: Cell inner membrane; Multi-pass membrane protein
  Function: Catalyzes the initial step of the lipid cycle reactions in the biosynthesis of the cell wall peptidoglycan: transfers peptidoglycan precursor phospho-MurNAc-pentapeptide from UDP-MurNAc-pentapeptide onto the lipid carrier undecaprenyl phosphate, yielding undecaprenyl-pyrophosphoryl-MurNAc-pentapeptide, known as lipid I.
  Evidence for the pathway: by sequence model
Member: UDP-N-acetylglucosamine 1-carboxyvinyltransferase, gene murA (BURPS1710b_3695), UniProt Q3JMZ4, EC 2.5.1.7
  phosphoenolpyruvate + UDP-N-acetyl-alpha-D-glucosamine = UDP-N-acetyl-3-O-(1-carboxyvinyl)-alpha-D-glucosamine + phosphate [RHEA:18681]
  Location: Cytoplasm
  Evidence for the pathway: by sequence model
Member: UDP-N-acetylenolpyruvoylglucosamine reductase, gene murB (BURPS1710b_1072), UniProt Q3JVB9, EC 1.3.1.98
  UDP-N-acetyl-alpha-D-muramate + NADP(+) = UDP-N-acetyl-3-O-(1-carboxyvinyl)-alpha-D-glucosamine + NADPH + H(+) [RHEA:12248]
  Cofactors: FAD
  Location: Cytoplasm
  Evidence for the pathway: by sequence model
Member: UDP-N-acetylmuramate--L-alanine ligase, gene murC (BURPS1710b_3543), UniProt Q3JND9, EC 6.3.2.8
  UDP-N-acetyl-alpha-D-muramate + L-alanine + ATP = UDP-N-acetyl-alpha-D-muramoyl-L-alanine + ADP + phosphate + H(+) [RHEA:23372]
  Location: Cytoplasm
  Function: Cell wall formation.
  Evidence for the pathway: by sequence model
Member: UDP-N-acetylmuramoylalanine--D-glutamate ligase, gene murD (BURPS1710b_3547), UniProt Q3JND6, EC 6.3.2.9
  UDP-N-acetyl-alpha-D-muramoyl-L-alanine + D-glutamate + ATP = UDP-N-acetyl-alpha-D-muramoyl-L-alanyl-D-glutamate + ADP + phosphate + H(+) [RHEA:16429]
  Location: Cytoplasm
  Function: Cell wall formation. Catalyzes the addition of glutamate to the nucleotide precursor UDP-N-acetylmuramoyl-L-alanine (UMA).
  Evidence for the pathway: by sequence model
Member: UDP-N-acetylglucosamine--N-acetylmuramyl-(pentapeptide) pyrophosphoryl-undecaprenol N-acetylglucosamine transferase, gene murG (BURPS1710b_3545), UniProt Q3JND8, EC 2.4.1.227
  di-trans,octa-cis-undecaprenyl diphospho-N-acetyl-alpha-D-muramoyl-L-alanyl-D-glutamyl-meso-2,6-diaminopimeloyl-D-alanyl-D-alanine + UDP-N-acetyl-alpha-D-glucosamine = di-trans,octa-cis-undecaprenyl diphospho-[N-acetyl-alpha-D-glucosaminyl-(1->4)]-N-acetyl-alpha-D-muramoyl-L-alanyl-D-glutamyl-meso-2,6-diaminopimeloyl-D-alanyl-D-alanine + UDP + H(+) [RHEA:31227]
  Location: Cell inner membrane; Peripheral membrane protein; Cytoplasmic side
  Function: Cell wall formation. Catalyzes the transfer of a GlcNAc subunit on undecaprenyl-pyrophosphoryl-MurNAc-pentapeptide (lipid intermediate I) to form undecaprenyl-pyrophosphoryl-MurNAc-(pentapeptide)GlcNAc (lipid intermediate II).
  Evidence for the pathway: by sequence model
